MNXR178189: Dephosphophosphorylase kinase

Reaction: 4 ATP (MNXM3) + 2 Phosphorylases-b (MNXM680563) = 4 ADP (MNXM40333) + Phosphorylases-a (MNXM680562)
Not balanced or not checked.
Compounds:
- ATP (MNXM3; chebi:30616), C10H12N5O13P3, charge -4, SMILES NC1=NC=NC2=C1N=CN2[C@@H]1O[C@H](COP(=O)([O-])OP(=O)([O-])OP(=O)([O-])[O-])[C@@H](O)[C@H]1O
- Phosphorylases-b (MNXM680563; seedM:cpd29542)
- ADP (MNXM40333; chebi:456216), C10H12N5O10P2, charge -3, SMILES NC1=NC=NC2=C1N=CN2[C@@H]1O[C@H](COP(=O)([O-])OP(=O)([O-])[O-])[C@@H](O)[C@H]1O
- Phosphorylases-a (MNXM680562; seedM:cpd29541)
EC numbers: 2.7.1.38 (Transferred entry: 2.7.11.19)

The same reaction in each source database:
- ModelSEED rxn28079 (Dephosphophosphorylase kinase; PHOSPHORYLASE-KINASE-RXN.c; Phosphorylase kinase): 4 ATP + 2 Phosphorylases-b = 4 ADP + Phosphorylases-a
